# ecm
Organism: Homo sapiens
Source: CellCellInteractions, functional category of intercellular communication

Members (213):
- ABI3BP, ACAN, ADAM11, ADAMTS10, ADAMTS13, ADAMTS14, ADAMTS15, ADAMTS16, ADAMTS17, ADAMTS18, ADAMTS19, ADAMTS2, ADAMTS20, ADAMTS3, ADAMTS6, ADAMTS8, ADAMTS9, ADAMTSL1, ADAMTSL2, ADAMTSL3, ADAMTSL4, ADAMTSL5, AEBP1, ALPL, AMBN, AMELX, AMELY, AMTN, ANGPTL4, ANOS1, APOH, ASPN, BMP7, C6orf15, CCBE1, CCDC80, CCN2, CCN4, CCN5, CD248, CDH8, CHADL, CHL1, CILP, CILP2, CLEC3B, CNMD, COCH, COL6A5, COL6A6
- CPA6, CPXM2, CPZ, CRIP2, CRISP3, CRISPLD2, CRTAC1, CRTAP, CST3, CTHRC1, DCN, DEFA1B, DEFA3, DMP1, DPT, DSPP, ECM1, ECM2, EFEMP1, EFEMP2, EGFL6, EGFLAM, ELN, EMID1, EMILIN1, EMILIN2, EMILIN3, ENAM, ENTPD1, EPYC, FBLN1, FBLN7, FBN2, FBN3, FGFBP3, FMOD, FRAS1, FREM1, FREM2, FREM3, GFOD2, GPC4, GPC6, GPLD1, HAPLN1, HAPLN2, HAPLN3, HAPLN4, HMCN1, HMCN2
- HPCAL1, HPSE2, HSPG2, IGFBP7, IMPG1, IMPG2, KAZALD1, KERA, KRT1, LAD1, LAMB4, LOX, LOXL1, LTBP1, LTBP2, LUM, MAMDC2, MATN2, MATN3, MEPE, MFAP2, MFAP4, MFAP5, MGP, MMP11, MMP15, MMP16, MMP17, MMP20, MMP21, MMP24, MMP25, MMP27, MMP28, MUC17, MUC3A, MUC4, MUC6, NCAN, NDNF, NID1, NID2, NPNT, NTN3, NTN4, NYX, ODAM, OGN, OLFML2A, OLFML2B
- OPTC, OTOG, P3H1, PAPLN, PCOLCE, PLSCR1, PODN, PODNL1, POSTN, PRELP, PRSS12, PRSS36, PXDN, RBP3, RPTN, SBSPON, SFRP1, SFRP2, SFTPA1, SFTPA2, SLPI, SMOC1, SMOC2, SOD3, SOST, SPARCL1, SPOCK1, SPOCK2, SPOCK3, SSC5D, STATH, TECTA, TECTB, TFPI2, TGFBI, TGM4, THSD4, TIMP4, TINAG, TINAGL1, TNN, TNNC2, TNR, TNXB, TUFT1, UCMA, VIT, VWA1, VWA2, WNT1
- WNT10B, WNT11, WNT16, WNT2, WNT2B, WNT6, WNT8A, WNT8B, WNT9A, WNT9B, ZG16, ZP1, ZP4